Phe catabolism
The Biosynthetic Pathways for Shikimate and Aromatic Amino Acids in Arabidopsis thaliana. Vered Tzin, et al. Arabidopsis Book. 2010;8:e0132. PMC3244902, F8

Phe catabolism. Only the first enzymes involved in several secondary metabolism pathways derived from Phe are indicated. A putative pathway in Arabidopsis is marked with a dashed grey line. PAL, Phe-ammonia lyase; AADC, aromatic amino acid decarboxylase.

Candidate Homo sapiens genes, from OCR of the figure and alias matching: DDC
